Pathway figure: Network-based approach reveals the dysregulated transcriptional regulation in non-alcoholic fatty liver disease
Paper: A network-based approach reveals the dysregulated transcriptional regulation in non-alcoholic fatty liver disease. Hong Yang, et al. iScience. 2021 Nov 19;24(11):103222. PMC8529555, F6
Possible Homo sapiens genes, matched automatically to the figure's text: WT1, VDR, PGD, KLF5, ATF4, HDAC3, DDIT3, HNF4A, SREBF2, SREBF1, YY1, NFYC, ME1, GCK, ALDOB, ALDOC, PKLR, PDHB, KLF13, NSDHL, MSMO1, TM7SF2, CYP51A1, FDFT1, FDPS, MVK, EBP, HMGCR, AACS, LSS, SQLE, MVD, IDI1, DHCR24, DHCR7, SC5D, ACAT2, LDLR, NPC1L1, GPAM, PNPLA3, TM6SF2, CYP7A1, HSD17B12, ELOVL6, FADS2, FADS1, SCD, FASN, ACACA, ACLY, ACSS2, CREB1
Possible Mus musculus genes, matched automatically to the figure's text: Wt1, Vdr, Pgd, Klf5, Atf4, Hdac3, Ddit3, Hnf4a, Srebf2, Srebf1, Yy1, Nfyc, Me1, Gck, Aldob, Aldoc, Pklr, Pdhb, Klf13, Nsdhl, Msmo1, Tm7sf2, Fdft1, Fdps, Mvk, Ebp, Hmgcr, Aacs, Lss, Sqle, Mvd, Idi1, Dhcr24, Dhcr7, Sc5d, Acat2, Ldlr, Npc1l1, fa, Gpam, Pnpla3, Tm6sf2, Cyp7a1, Hsd17b12, Elovl6, Fads2, Fads1, Fasn, Acaca, Acly, Acss2, Creb1

Caption: Validation of transcription factors in a mouse NAFLD model(A) Reporter transcription factor analysis was used to validate transcription factors identified in disease-associated modules using transcriptomics data of NAFLD cohort 1 and newly generated from a mouse NAFLD model.(B) Conserved disease-associated modules revealed the dysregulation in the mevalonate pathway, de novo lipogenesis, glycolysis, and lipolysis.
